MNXR104160: Iduronate-2-sulfatase, lysosomal

Reaction: Heparan sulfate, degradation product 21 (MNXM11766) + H2O (WATER) = Heparan sulfate, degradation product 22 (MNXM11767) + sulfate (MNXM58)
Not balanced or not checked.

The same reaction in each source database:
- BiGG S2TASE2ly (Iduronate-2-sulfatase, lysosomal): H+ + Heparan sulfate, degradation product 22 + Sulfate = H2O H2O + Heparan sulfate, degradation product 21
